Zfp950 (MGI:MGI:2652824)
GO-CAM causal activity model. Organism: Mus musculus.

Annotated activities:
- Zfp950 acts causally upstream of or within multicellular organism growth [PMID 17143286]
- Zfp950 acts causally upstream of or within face morphogenesis [PMID 17143286]
- Zfp950 acts causally upstream of or within kidney development (results in development of metanephros) [PMID 17143286]
- Zfp950 acts causally upstream of or within post-embryonic development [PMID 17143286]
- Zfp950 acts causally upstream of or within vasculogenesis [PMID 17143286]
- Zfp950 acts causally upstream of or within smooth muscle tissue development [PMID 17143286]
- Zfp950 acts causally upstream of or within skeletal system morphogenesis [PMID 17143286]
- Zfp950 acts causally upstream of or within roof of mouth development [PMID 17143286]
- Zfp950 acts causally upstream of or within platelet-derived growth factor receptor signaling pathway [PMID 17143286]
- Zfp950 acts causally upstream of or within smooth muscle cell migration [PMID 17143286]
- Zfp950 acts causally upstream of or within excretion [PMID 17143286]
- Zfp950 acts causally upstream of or within hemopoiesis [PMID 17143286]